Possible Homo sapiens genes, matched automatically to the figure's text: MMADHC, HLA-DRB1, MMACHC

Caption: Proposed pathway for B12 targeting to methionine synthase for MeCbl synthesis. Cofactor transfer from MMACHC to MS precedes conversion of inactive cob(II)alamin to MeCbl, in a process that requires MSR, NADPH, and AdoMet (S-adenosylmethionine). During turnover, B12 bound to MS shuttles between the MeCbl and cob(I)alamin states. Oxidation of the latter creates the dependency of the MS reaction on reductive activation by MSR.
Paper: The tinker, tailor, soldier in intracellular B12 trafficking. Ruma Banerjee, et al. Curr Opin Chem Biol. ;13(4):484-491. PMC5750051, F3
Pathway figure: Proposed pathway for B12 targeting to methionine synthase for MeCbl synthesis
